Equation: L-tyrosine = 3-amino-3-(4-hydroxyphenyl)propanoate
Left side:
- L-tyrosine [L-tyrosine zwitterion]: CHEBI:58315; formula C9H11NO3, charge 0; SMILES [NH3+][C@@H](Cc1ccc(O)cc1)C(=O)[O-]
Right side:
- 3-amino-3-(4-hydroxyphenyl)propanoate [3-amino-3-(4-hydroxyphenyl)propanoic acid zwitterion]: CHEBI:57956; formula C9H11NO3, charge 0; SMILES [NH3+]C(CC(=O)[O-])c1ccc(O)cc1
Reaction SMILES (left to right): [NH3+][C@@H](CC1=CC=C(O)C=C1)C(=O)[O-]>>[NH3+]C(CC(=O)[O-])C1=CC=C(O)C=C1
Status: approved, chemically balanced.

Enzymes curated in Swiss-Prot (5 proteins, 5 organisms):
- Chondromyces crocatus: cmdF (Q0VZ68; experimental; PMID:19222035)
- Cupriavidus metallidurans (strain ATCC 43123 / DSM 2839 / NBRC 102507 / CH34) (Ralstonia metallidurans): Rmet_0231 (Q1LRV9; experimental; PMID:19222035)
- Myxococcus fulvus: tam (B8ZV93; experimental; PMID:19222035)
- Myxococcus sp. (strain Mx-B0): tam (B8ZV94; experimental; PMID:19222035)
- Streptomyces globisporus: (Q8GMG0; experimental; PMID:20577998)

Literature: PMID:20577998, PMID:23800193, PMID:19222035

Enzyme classification: EC 5.4.3.6, tyrosine 2,3-aminomutase
Gene Ontology function: GO:0050368 L-tyrosine 2,3-aminomutase activity
Cross-references: M-CSA M0245; KEGG R00739; MetaCyc TYROSINE-23-AMINOMUTASE-RXN
Comment: Reference: Biosynthesis of amino acids. Investigation of the mechanism of beta-tyrosine formation Parry, R.J.; Kurylo-Borowska, Z.; J. Am. Chem. Soc. 102, 836-837 (1980)
Rhea entry RHEA:15781.
